Regulon: ROB1 regulon
Species: Candida albicans SC5314
Database: YEASTRACT+
Systematic name: C1_13620W_A
Product: Zn(II)2Cys6 transcription factor ROB1
Targets: 2085 genes: 89 with DNA binding evidence, 2047 with expression evidence, 51 with both
Sign: positive means that the factor raises the gene's expression

Chip-on-chip (direct evidence; PMID 22265407). Strain SC5314. Condition: Biofilm. Genes positively regulated (1):
C1_01510W_A

mCherry - wt vs TF mutant (direct evidence; PMID 22265407). Strain SC5314. Condition: Biofilm. Genes positively regulated (1):
ROB1

ChIP (direct evidence; PMID 22265407). Strain SC5314. Condition: Biofilm. Genes bound (89):
BCR1, BRG1, C1_01510W_A, C1_03430W_A, C1_05150C_A, ZMS1, C2_01750C_A, C2_03490C_A, C2_03500W_A, C2_05640W_A, SKY2, C2_09880C_A, C3_02750W_A, C3_05250C_A, C3_05450C_A, C3_05460W_A, C3_05510W_A, C3_07550C_A, C4_00750C_A, C4_02720C_A, C4_02740W_A, C5_00510W_A, C5_01090C_A, C5_01110W_A, C5_03880C_A,
C5_04950C_A, C5_04960W_A, C7_00630C_A, C7_03230C_A, C7_03240W_A, C7_03310W_A, C7_04210C_A, CDR3, CLN3, CRZ2, CR_00010C_A, CR_05580C_A, CR_06140W_A, CR_06450W_A, CR_06500C_A, CR_09390C_A, CR_09410W_A, CR_09750C_A, CUP9, CWH8, CYC1, DIP5, EFG1, FLC1, GAC2,
GDS1, GEF2, GIG1, GIT1, GSC1, GSL1, HGT17, IDP2, IFF11, ISU1, KIS2, LIP8, LPI9, MED21, MSS11, NRG1, PGA50, PGA56, PGA59, PGA62, REG1, RHB1, RNR3, ROB1, RPN4,
RPS8A, SAP2, SFU1, SHA3, SMM1, SPO75, SWE1, TCC1, TEC1, TLO1, YHB1, YWP1, ZCF21, ZRT2

RT-PCR - wt vs TF mutant (indirect evidence; PMID 22265407). Strain SC5314. Condition: Biofilm. Genes positively regulated (5):
BCR1, BRG1, EFG1, NDT80, TEC1

NanoString wt vs TF mutant (indirect evidence; PMID 25693184). Strain SC5314. Condition: Spider medium. Genes positively regulated (31):
ALS3, ALS9, ZRT3, C4_04250W_A, CDR2, CRH11, CSR1, DFG5, ECE1, ECM331, FAV2, HWP1, HYR1, IHD1, KIP4, MRR2, PGA17, PGA25, PGA34, PGA37, PHO89, PHR1, PLB5, PRA1, SAP1,
SAP2, SAP5, SAP6, SOD6, WH11, ZRT101

NanoString wt vs TF mutant (indirect evidence; PMID 25693184). Strain SC5314. Condition: Spider medium. Genes negatively regulated (16):
ALS4, AOX2, C3_01540W_A, C4_00680W_A, C5_03510C_A, C6_03370W_A, FDH1, GAP2, GCA2, RBR1, RBR2, RBT1, RNR22, TPK1, YHB1, YWP1

RT-PCR - wt vs TF mutant (indirect evidence; PMID 28793308). Strain SN250. Condition: 48h biofilm. Genes negatively regulated (1):
BCR1

RT-PCR - wt vs TF mutant (indirect evidence; PMID 28793308). Strain SC5314. Condition: Biofilm growth in YETS medium (48h). Genes positively regulated (1):
TEC1

RT-PCR - wt vs TF mutant (indirect evidence; PMID 28793308). Strain SN250. Condition: 48h biofilm. Genes positively regulated (1):
TEC1

RT-PCR - wt vs TF mutant (indirect evidence; PMID 29318385). Strain SC5314. Condition: Biofilm-inducing media YETS. Genes positively regulated (3):
ALS1, C1_01510W_A, HWP1

RT-PCR - wt vs TF mutant (indirect evidence; PMID 30252918). Strain SN152. Condition: Growth under static conditions at 37.C. Genes positively regulated (2):
HWP1, HYR1

RT-PCR - wt vs TF mutant (indirect evidence; PMID 30870623). Strain SN250. Condition: Murine model large intestine colonization for 10 days. Genes positively regulated (1):
SAP6

RNA-seq analysis - WT vs TF Deletion (indirect evidence; PMID 37737633). Strain SN250. Condition: Grown shaking overnight in liquid YPD at 30 °C, then back-diluted into fresh YPD, grown to mid-log phase for 4 h. Transcription factor gene deletion. Genes negatively regulated (14):
C1_09770W_A, C1_11510C_A, C4_02930W_A, C4_05730W_A, C4_06220C_A, CDG1, CYB2, FOX3, HMX1, PEX4, PXP2, TRY4, UME6, YPT53

RNA-seq - wt vs TF mutant (indirect evidence; PMID 22265407). Strain SC5314. Condition: Biofilm. Genes positively regulated (471):
AAH1, AAP1, ABP2, ACE2, ACH1, ACS2, ADE4, ADH3, ADO1, AGA1, AGC1, ALD5, ALD6, ALG11, ALS1, AOX2, ARG1, ARG3, ARG5,6, ARG8, ARO1, ARO10, ARO3, ARO4, ARO8,
ASN1, ATF1, ATP1, AUR1, BCR1, BRG1, BTA1, BUL1, C1_00880W_A, C1_01130W_A, C1_01510W_A, C1_01710W_A, C1_02040C_A, C1_02100W_A, C1_02730W_A, C1_02970W_A, C1_03870C_A, C1_04350C_A, C1_05100W_A, C1_05150C_A, C1_05160C_A, C1_05890W_A, C1_05920W_A, C1_05950C_A, C1_06660W_A,
C1_06860W_A, C1_06980C_A, C1_07130C_A, C1_07220W_A, C1_07980C_A, C1_07990C_A, C1_09210C_A, C1_09240C_A, C1_09280W_A, C1_09320C_A, C1_09430W_A, C1_09770W_A, C1_09780C_A, C1_10140C_A, C1_10170W_A, C1_10200C_A, C1_10360C_A, C1_10580C_A, C1_11080W_A, C1_11270W_A, C1_11430W_A, C1_11850W_A, C1_13130C_A, C1_13490C_A, C1_14190C_A,
C1_14320C_A, C2_00690W_A, C2_00750W_A, C2_01630W_A, C2_01750C_A, C2_02220C_A, C2_02230C_A, C2_02390W_A, C2_02550C_A, C2_02580W_A, C2_02720W_A, C2_03110W_A, C2_03410W_A, C2_03950W_A, C2_03970W_A, C2_04000C_A, C2_04440W_A, C2_06990W_A, C2_07580W_A, C2_07760W_A, C2_09000C_A, RHA1, C2_09870W_A, C2_09880C_A, C3_00640W_A,
C3_00990C_A, C3_01540W_A, C3_01560W_A, C3_02750W_A, C3_02850C_A, C3_03070W_A, DNF1, C3_03440C_A, C3_03760W_A, C3_03860W_A, C3_04120C_A, C3_04310C_A, C3_04350C_A, C3_04730C_A, C3_05900W_A, C3_06560W_A, C3_06660C_A, EVP1, C3_07670W_A, C4_01340W_A, C4_01860C_A, GPI14, HQD2, C4_02510W_A, C4_02520C_A,
C4_03460C_A, C4_03500C_A, C4_04230W_A, C4_04240C_A, C4_04800W_A, C4_04810C_A, C4_05250W_A, C4_05580C_A, DNF2, C5_00600C_A, C5_01020C_A, C5_01070C_A, C5_01990W_A, C5_02680W_A, C5_02780W_A, C5_03000C_A, RUT1, C5_03480C_A, C5_04380C_A, C6_00080C_A, C6_00290W_A, C6_01050W_A, C6_01870C_A, CMI1, C6_02420W_A,
C6_02690C_A, C6_02790C_A, C6_03310W_A, C6_03540W_A, C6_03550C_A, C6_03600C_A, C6_04180W_A, C6_04510C_A, C7_00350C_A, C7_00410C_A, C7_00430W_A, C7_00630C_A, KEX1, C7_01170C_A, C7_01510W_A, C7_01940C_A, EPT1, C7_03480W_A, C7_03590C_A, CAN1, CAN2, CAN3, CAS5, CAT8, CDC60,
CDG1, CDR11, CDR3, CDR4, CFL2, CFL4, CFL5, CHA1, CHO2, CHS1, CHS8, CIT1, CLN3, CNT, CPA1, CPA2, CRC1, CRH11, CRP1, CRZ1, CRZ2, VHR1, CR_00810W_A, FRK1, CR_02410W_A,
CR_02420W_A, CR_02430C_A, CR_02440W_A, CR_02570C_A, CR_03250C_A, CR_03260W_A, VHT1, CR_03480W_A, CR_05540C_A, CR_05910W_A, CR_07080W_A, CR_08270W_A, CR_08280W_A, CR_08310C_A, CR_08420W_A, CR_09830W_A, GNP2, CR_10120C_A, CR_10170C_A, CR_10180W_A, PPP1, CSA1, CTA4, CTP1, DAL1,
DBF2, DBP3, DCK1, DIP2, DIP5, DLD1, DPP3, DYN1, ECE1, ECM22, ECM331, ECM42, EHT1, ELF1, ENA2, ENA21, ERG13, ERG25, ERG4, ESC4, FAA2, FAA21, FAD2, FAD3, FCY21,
FCY23, FDH1, FEN1, FEN12, FET3, FET31, FLC1, FLC3, FLU1, FMO2, FRE10, FRE7, FRP1, FRP2, FRS2, FTR1, FTR2, GAL1, GAL10, GAP1, GAP4, GAP5, GAP6, GCD11, GCV2,
GDE1, GDH2, GDH3, GIS2, GIT3, GLY1, GNP1, GNP3, GOR1, GPD2, GRF10, GUT1, GUT2, HCH1, HEM1, HEM3, HGT1, HGT10, HGT12, HGT13, HGT14, HGT2, HGT3, HIP1, HIS4,
HIS5, HMX1, HNM1, HOL4, HOS3, HRR25, HSP104, HSP21, HSP60, HSP78, HSP90, HWP1, HYR1, IFE2, IFF4, IHD1, ILS1, ILV1, ILV2, IMH3, INO1, INT1, IPT1, IQG1, IST2,
ITR1, JEN2, KIP4, KRE1, LDG3, LEU1, LIG1, LYS12, LYS2, LYS22, LYS9, MAL31, MDR1, MED1, MED8, MES1, MHP1, MLT1, MNN1, MNN45, MOH1, MRV3, MRV4, MRV5, MSB2,
MSI3, MSN5, MUP1, NAG3, NAG4, NGT1, NMD5, NOC4, NRM1, NTG1, OP4, OPT2, OPT3, OPT4, OSH3, PBR1, PCL5, PDE2, PGA17, PGA18, PGA31, PGA34, PGA37, PGA38, PGA54,
PGA6, PGA60, PGA7, PHO114, PHO13, PHO84, PHO87, PHR2, PLB3, PMA1, PPS1, PPT2, PRN1, PRN3, PRY1, PTR22, PUT1, PUT2, PUT4, PYC2, RAC1, RAD51, RAT1, RBT1, RBT5,
RFX2, RHD3, RIM8, RLI1, RNR1, ROB1, RPN4, RTA3, RTA4, RTS1, SAM50, SAP1, SAP2, SAP4, SAP5, SAP6, SCH9, SCW4, SER33, SET3, SFL2, SGA1, SIT1, SMI1, SMM1,
SOD5, SOH1, SOK1, SPE2, SPT10, SSA2, SSU1, SSY1, STB3, STP2, SUN41, TEC1, TFC4, THI13, THI4, TLG2, TNA1, TOS1, TPO4, TRP4, TRP5, TRY4, TUS1, UGA1, UGA11,
UME6, URA7, UTP13, UTP20, UTP21, UTP8, VAC8, VAS1, VRG4, WOR1, WOR3, WOR4, XOG1, YDJ1, YHB4, YHB5, YHM1, YVC1, ZCF17, ZCF35, ZFU2

RNA-seq - wt vs TF mutant (indirect evidence; PMID 22265407). Strain SC5314. Condition: Biofilm. Genes negatively regulated (300):
ACB1, ADH1, ADK1, AHP1, ALS2, ALS4, APN1, AQY1, ASR3, ATO1, AUT7, C1_01300W_A, C1_01630W_A, C1_01820C_A, C1_01850C_A, C1_02760W_A, C1_03150C_A, C1_03270W_A, C1_03410W_A, C1_03460C_A, C1_03510C_A, C1_04580C_A, C1_06390W_A, C1_06670W_A, C1_07050C_A,
C1_07060C_A, C1_08700W_A, C1_08820C_A, C1_09060C_A, C1_10280C_A, C1_10840C_A, C1_10950C_A, C1_11110C_A, C1_11150W_A, C1_11610C_A, C1_13260W_A, C1_14470W_A, C1_14530W_A, CIS301, C2_00510W_A, C2_00860C_A, C2_00870W_A, C2_00880W_A, RPN9, C2_02260W_A, C2_02290C_A, ECS3, C2_02800W_A, C2_03260W_A, C2_03570C_A,
C2_03800C_A, C2_04100W_A, C2_05520W_A, ECS2, YHC1, HSH49, ZTA1, C2_07630C_A, C2_07840W_A, C2_08030W_A, C2_08260W_A, C2_08510W_A, C2_08830W_A, C2_09330C_A, C2_09480W_A, C2_09680W_A, COE1, C2_10470C_A, C2_10670W_A, C3_00170C_A, C3_01900C_A, YSY6, C3_02920W_A, C3_03430C_A, C3_03530W_A,
C3_04330C_A, C3_06040W_A, C3_06260C_A, C3_06350W_A, C3_06610W_A, C3_06680C_A, C3_06750W_A, C3_06860C_A, C3_07120W_A, C3_07380W_A, C3_07450C_A, C3_07580W_A, C4_00800W_A, C4_01240C_A, C4_01420W_A, C4_01760W_A, C4_01780C_A, ATG11, C4_02200C_A, C4_02340W_A, PRE7, SLX4, CAC1, C4_02700W_A, C4_03190W_A,
C4_03370C_A, C4_03740W_A, C4_04010W_A, C4_04620C_A, C4_05640C_A, C4_05650W_A, C4_05800C_A, C4_05980C_A, C4_06660W_A, C4_07020C_A, C5_00100C_A, C5_00350C_A, C5_01420W_A, C5_01430C_A, C5_02140C_A, C5_02220C_A, PRE4, C5_02520W_A, C5_03730W_A, C5_04150C_A, C5_04410C_A, C5_04470C_A, C5_05240C_A, C6_00190W_A, C6_00700C_A,
C6_00760W_A, C6_00770C_A, GPX31, C6_01090C_A, C6_01620W_A, C6_02030C_A, C6_02110W_A, C6_02150C_A, C6_02450W_A, C6_02810C_A, C6_02940C_A, C6_03390W_A, C6_04280W_A, C6_04300W_A, C6_04320C_A, C7_00150W_A, C7_00840C_A, C7_00920C_A, SPC72, C7_03030W_A, C7_03560W_A, C7_04170W_A, CCS1, CDC73, CET1,
CIRT4B, CLC1, CMD1, COF1, COQ5, COX13, COX6, COX8, CPR3, CR_00310C_A, DOM34, CR_03310C_A, CR_03600C_A, CR_04020C_A, CR_04560C_A, CR_04970C_A, CR_05460W_A, CR_06290C_A, CR_06690C_A, CR_06820W_A, CR_06850C_A, CR_07340C_A, CR_07470W_A, CR_08130W_A, CR_08880C_A,
PRP4, CSP37, CYP1, CYP5, DAP1, DDI1, DEF1, DPM1, ENO1, ERP5, ERV25, FAB1, FAD1, FBA1, FUR1, GLO1, GLO2, GPM1, GRX3, GSP1, GST3, GTT11, GTT12, HET1, HGT6,
HGT8, HOS1, HRT1, HTA1, IHD2, ISY1, LAP3, LSM6, MED22, MGM101, MIM1, MLP1, MMS21, MNN10, MNT1, MSF1, NGG1, NUO2, OCA1, OXR1, PDC11, PDX3, PGA14, PGK1, PHB1,
PIM1, PNC1, PR26, PRA1, PRE1, PRE10, PRE3, PRE6, PRE8, PRE9, PRN4, PRO3, PRX1, PST1, PST2, PTC4, PUP1, PUP2, PUP3, RAD23, RBP1, RDI1, RER2, RFA2, RFC5,
RIM13, RNR22, RPL10, RPN3, RPN8, RPT1, RPT2, RPT4, RPT5, RPT6, RTG1, SAC3, SAR1, SEC22, SET1, SGT1, SGT2, SHA3, SHE9, KER1, SOD1, SOD2, SOD3, SOU1, TBP1,
TDH3, TFS1, TIM12, TMA19, TPI1, TPT1, TRP99, TRX1, TSA1, TSA1B, TTR1, TYE7, UCF1, VMA7, WH11, YHB1, YKT6, YPT1, YPT72, YUH2, YWP1, ZCF14, ZCF23, ZRT101, ZSF1

RNA-seq analysis - WT vs TF Deletion (indirect evidence; PMID 37737633). Strain SN250. Condition: Grown shaking overnight in liquid YPD at 30 °C, then back-diluted into fresh YPD, grown to mid-log phase Spider medium (hyphal induction conditions) at 37°C for 4 h. Transcription factor gene deletion. Genes positively regulated (707):
AAF1, AAP1, ACE2, ACO2, ACS1, ADE8, ADH1, ADH5, AFT2, AGP2, AHA1, ALS1, ALS3, ALS5, ALS9, ALT1, AMS1, AOX2, APN1, ARA1, ARC35, ARD, ARF1, ARG1, ARG3,
ARG8, ARH2, ARO3, ARO8, ARR3, ASR1, ASR2, ATO1, ATO9, ATX1, AUT7, AXL1, BAT21, BBC1, BFA1, BIO2, BLP1, BNA4, BPH1, BUD7, BUL1, C1_00020C_A, C1_00030C_A, C1_00270W_A, C1_00460W_A,
GAC1, C1_01220C_A, C1_01490W_A, C1_01510W_A, C1_01710W_A, C1_01720C_A, C1_01930W_A, C1_02040C_A, C1_02060W_A, C1_02650W_A, PMP5, C1_02770W_A, C1_02780W_A, TCB3, C1_03510C_A, C1_03720C_A, C1_03750W_A, IFD1, C1_04200C_A, C1_04360C_A, C1_04430C_A, C1_05160C_A, C1_05440C_A, C1_05540C_A, C1_05890W_A,
C1_05900W_A, C1_05920W_A, C1_05990C_A, QCR10, C1_06190C_A, C1_06380C_A, C1_06390W_A, C1_06600W_A, NAA20, C1_06660W_A, C1_06870C_A, C1_06980C_A, C1_07160C_A, C1_07450W_A, C1_07530W_A, C1_07640C_A, C1_07980C_A, C1_08040W_A, C1_08340C_A, C1_08350C_A, C1_08470W_A, C1_08770W_A, C1_09060C_A, C1_09310C_A, C1_09650W_A,
C1_10060C_A, C1_10090C_A, C1_10120C_A, C1_10280C_A, C1_10360C_A, C1_10580C_A, C1_10590W_A, C1_10890C_A, C1_11020W_A, C1_11200W_A, C1_11320C_A, C1_11580W_A, C1_11670W_A, C1_11800C_A, C1_11850W_A, C1_11920W_A, CWP419, C1_12280C_A, MMS2, C1_12690C_A, C1_12910W_A, C1_13100W_A, C1_13270W_A, C1_14060W_A, C1_14190C_A,
C1_14320C_A, C1_14350W_A, C2_00320W_A, C2_00510W_A, C2_00600C_A, C2_00740C_A, C2_00760C_A, C2_00920W_A, C2_00940W_A, C2_01730W_A, ZRT3, C2_02390W_A, C2_02580W_A, SDH8, C2_04000C_A, RIM111, C2_04300C_A, C2_04340C_A, C2_04400W_A, C2_04850C_A, C2_05060C_A, C2_05170W_A, C2_05290C_A, C2_05760C_A, C2_05810W_A,
C2_05860C_A, C2_05960C_A, C2_06710W_A, ZTA1, C2_07510W_A, C2_07630C_A, C2_07640W_A, C2_08200W_A, C2_08260W_A, C2_08390W_A, C2_08620W_A, IRF1, C2_08910C_A, C2_08920W_A, C2_08950W_A, C2_09650W_A, C2_09710C_A, C2_09880C_A, C2_09980W_A, UBP8, C2_10170C_A, C3_00050C_A, C3_00210C_A, C3_00230C_A, C3_00340W_A,
C3_01140W_A, C3_01180C_A, C3_01220W_A, C3_01230C_A, C3_01950C_A, C3_02620C_A, C3_02880W_A, C3_02920W_A, C3_03020W_A, C3_03760W_A, C3_03920W_A, C3_04450C_A, C3_04540C_A, C3_04630W_A, C3_05360C_A, C3_05750C_A, C3_05820W_A, C3_06490W_A, C3_06920W_A, C3_07490W_A, C3_07580W_A, C3_07840C_A, C3_07940W_A, C4_00170W_A, C4_00420C_A,
C4_00950C_A, C4_01430C_A, C4_01860C_A, C4_02330C_A, C4_02570C_A, C4_02620C_A, C4_02690W_A, C4_02740W_A, C4_02860W_A, C4_03370C_A, C4_03460C_A, C4_03950C_A, C4_04230W_A, C4_04280C_A, C4_04350W_A, C4_04510W_A, C4_04720W_A, C4_05250W_A, C4_05310W_A, C4_07140W_A, C4_07170C_A, C4_07200C_A, C4_07210W_A, C5_00090C_A, C5_00100C_A,
C5_00330C_A, C5_00390C_A, C5_00800C_A, C5_01200W_A, C5_01960C_A, C5_02110W_A, C5_02190C_A, C5_02220C_A, OPY1, SRG1, C5_02850W_A, C5_03120W_A, C5_03480C_A, C5_03510C_A, C5_03570W_A, C5_03930C_A, C5_03960W_A, C5_04350C_A, C5_04470C_A, C5_04860C_A, C5_04960W_A, C5_04980W_A, C5_04990W_A, C5_05460C_A, NUO3,
C6_00210W_A, C6_00240C_A, C6_00290W_A, C6_00400C_A, C6_00660C_A, C6_00680C_A, C6_01360W_A, C6_01380C_A, C6_02020C_A, CMI1, C6_02210W_A, C6_02330W_A, C6_02420W_A, C6_02560W_A, C6_03260W_A, C6_03370W_A, C6_03600C_A, C6_03880W_A, C6_04110W_A, C6_04120C_A, C6_04180W_A, C6_04410C_A, C6_04420W_A, C7_00030W_A, C7_00120W_A,
C7_00300W_A, C7_00340C_A, C7_00350C_A, C7_00420C_A, C7_00630C_A, C7_00760C_A, C7_00770W_A, C7_00880C_A, MSC3, MDM12, FMP28, C7_01390W_A, C7_01440W_A, C7_01500W_A, C7_01700W_A, C7_01940C_A, C7_02220C_A, C7_02370W_A, EPT1, C7_03030W_A, C7_03240W_A, C7_03370C_A, C7_03480W_A, C7_03820C_A, C7_04280C_A,
CBF1, CBP1, CCP1, CCS1, CDC14, CDR11, CDR4, CHT3, CIRT4B, CIT1, CKS1, CLC1, COX19, COX4, CPA1, CRG1, CRH11, CRP1, CRZ2, CR_00040C_A, CR_00090C_A, CR_00160C_A, CR_00750C_A, CR_01810C_A, BIO4,
BIO3, CR_02060W_A, CR_02100C_A, CR_02430C_A, CR_02460W_A, CR_02470W_A, CR_02620C_A, CR_02800C_A, CR_02930W_A, CR_03000C_A, CR_03020C_A, CR_03250C_A, CR_03620C_A, CR_03730C_A, CR_03870W_A, CR_04220C_A, CR_04710W_A, CR_05030W_A, CR_05330W_A, CR_05440W_A, CR_05750W_A, CR_05800C_A, CR_05910W_A, CR_06040W_A, CR_06170W_A,
CR_06500C_A, CR_06510W_A, CR_06530W_A, CR_06550C_A, CR_06570C_A, CR_06580W_A, CR_06620W_A, CR_06630W_A, CR_06650C_A, CR_07170W_A, CR_07190W_A, CR_07230W_A, CR_07640C_A, CR_07660C_A, CR_07680C_A, CR_07740W_A, CR_07760W_A, CR_07840C_A, CR_08000C_A, CR_08040W_A, CR_08270W_A, CR_08330W_A, CR_08400C_A, CR_08420W_A, UBC9,
CR_08650C_A, CR_08880C_A, SLP3, CR_09140C_A, CR_09150W_A, CR_09350C_A, CR_09390C_A, CR_09510C_A, CR_09580C_A, GNP2, CR_10000C_A, CR_10040W_A, CR_10060W_A, CSA1, CSE4, CSH1, CTA2, CTA24, CTA4, CTM1, CTN1, CTN3, CTR1, CUP1, CUP9,
CYC3, CZF1, DAD4, DAK2, DAO2, DAP1, DDR48, DEF1, DOS2, DQD1, DRE2, DSL1, DTD2, ECE1, ECM21, ECM22, ECM4, ECM42, EFG1, EHD3, EMP24, ENA2, ENO1, ERD1, ERG251,
ERG7, ESS1, ETR1, EXG2, FAB1, FAR1, FAT1, FBA1, FBP1, FCR1, FCY24, FEN1, FGR29, FGR41, FMO2, FMP45, FRP2, FUM12, GAD1, GAL1, GAL10, GCV1, GCV2, GCY1, GDH2,
GEA2, GIT2, GLK1, GLK4, GLX3, GLY1, GOR1, GPH1, GPI1, GRE3, GSG1, GSH2, GST1, GSY1, HAP41, HCH1, HEM13, HGT1, HGT10, HGT18, HGT19, HGT5, HGT6, HHF22, HHT2,
HHT21, HIS1, HIS4, HIS5, HMS1, HNT1, HOL4, HPA2, HSP104, HSP12, HSP21, HSP30, HSP78, HWP1, HYR1, IDP2, IFD6, IFE2, IFG3, IFI3, IFK2, IFR2, IHD1, IMG2, INO2,
IRO1, IST2, ITS2, LAP3, LEU2, LPG20, LPT1, LYS2, LYS22, LYS4, LYS5, MAE1, MAF1, MAL2, MAS1, MBF1, MDG1, MDH1, MDH1-1, MDM34, MDR1, MLC1, MMD1, MNN12, MNN14,
MOH1, MRF1, MRV2, MRV8, MTLALPHA1, MTW1, MUQ1, NAG6, NAT2, NCE102, NCR1, NIT2, NIT3, NRG1, NTG1, NUO2, OBPA, OFR1, OP4, OPI3, OPT1, OPT4, ORF298, OSM1, OYE32,
PCK1, PCL7, PDC11, PDX3, PEX11, PFK1, PFK2, PFY1, PGA11, PGA13, PGA18, PGA34, PGA37, PGA4, PGA48, PGA62, PGA7, PGI1, PGK1, PGM2, PHB1, PHHB, PHM7, PHO13, PHO15,
PHO89, PHR1, PIL1, PIN3, PLB3, PLD1, PMA1, PMC1, POL93, POX18, PPT2, PRA1, PRC2, PRD1, PRN4, PRO1, PRP13, PSA2, PST1, PST2, PST3, PTC8, PTK2, PTP3, PUT1,
PUT2, QDR1, RBT1, RBT4, RBT5, RFX2, RGD3, RHD3, RIB1, RIB5, RIM1, RNR22, ROB1, RPC10, RPL40B, RPR1, RSR1, RVS161, SAM37, SAM51, SAP5, SAP6, SAP9, SBA1, SCR1,
SCW11, SEC13, SEC2, SEC24, SER1, SFL2, SIS1, SKN1, KER1, SLR1, SMT3, SNL1, SNO1, SNZ1, SOD1, SOD3, SOD5, SOD6, SOU1, SOU2, SRV2, SSU81, STB3, STF2, SUR7,
TAL1, TDH3, TEC1, TEM1, TEN1, TES15, TFB3, TFS1, THI13, THI20, THI4, THI6, TIM17, TKL1, TLO34, TLO4, TOA2, TPI1, TPM2, TPO3, TPO4, TPS1, TPS2, TPS3, TRX1,
TUS1, TYE7, UBC8, UCF1, UGA1, UGA2, URA3, VMA4, VPS13, WH11, WOR3, WOR4, XKS1, XYL2, YCF1, YCP4, YHB5, YKE2, YPD1, ZCF16, ZRT101, ZRT2, tE(UUC)1, tL(AAG)1, tL(CAA)1,
tL(CAA)6, tP(UGG)2, tR(CCG)1, tR(CCU)1, tR(UCU)4, tV(AAC)6, tY(GUA)2

RNA-seq analysis - WT vs TF Deletion (indirect evidence; PMID 37737633). Strain SN250. Condition: Grown shaking overnight in liquid YPD at 30 °C, then back-diluted into fresh YPD, grown to mid-log phase for 4 h. Transcription factor gene deletion. Genes positively regulated (109):
AAH1, ACB1, AQY1, ARG11, ASG1, AUR1, BTA1, C1_00270W_A, C1_01720C_A, C1_01930W_A, C1_05950C_A, C1_06870C_A, C1_07450W_A, C1_08960W_A, C1_09540W_A, C1_10360C_A, C1_11080W_A, C1_12910W_A, C1_12990W_A, C1_13000W_A, C2_01440C_A, C2_03110W_A, C2_04500W_A, C2_05600W_A, C2_08530C_A,
C2_09820W_A, C2_10070W_A, C2_10800W_A, C3_00360W_A, C3_01180C_A, C3_02750W_A, C3_05320W_A, C4_01340W_A, C4_01580C_A, C4_01590C_A, C4_01600C_A, C4_01610C_A, C4_01620C_A, C4_03000C_A, HUB1, C4_05380C_A, C4_05590W_A, C4_06180C_A, C4_07260W_A, C5_01070C_A, C5_03510C_A, C5_03810C_A, C6_02210W_A, C6_02280W_A, VPS9,
C7_01170C_A, C7_01680C_A, CDR4, CHK1, CR_00310C_A, CR_01440C_A, CR_02570C_A, CR_02660C_A, CR_03660C_A, CR_06190C_A, CR_06200C_A, CR_06210C_A, CR_06500C_A, CR_06600C_A, CR_06630W_A, CR_06850C_A, CR_07740W_A, CWH8, DAG7, ERG3, FAB1, FGR23, FMP27, GPA2, GPD1,
GPX2, GSC1, HAK1, HIS1, HIS3, HWP1, IRA2, IRO1, KTI11, LEU2, MIH1, OPT7, PGA10, PGA13, PGA45, PMA1, POL2, QDR1, RAS2, RBT5, RHD1, RME1, ROB1, SNF2, SRR1,
SSH1, STP4, SUR2, SYG1, TPO3, URA3, VPS27, VRG4, XOG1

RNA-seq analysis - WT vs TF Deletion (indirect evidence; PMID 37737633). Strain SN250. Condition: Grown shaking overnight in liquid YPD at 30 °C, then back-diluted into fresh YPD, grown to mid-log phase RPMI (hyphal induction conditions) at 37°C for 4 h. Transcription factor gene deletion. Genes negatively regulated (214):
ABP2, AKR1, ALS2, ALS4, AOX2, ARG83, ASR1, ASR2, ATG15, C1_00820W_A, GAC1, C1_02440C_A, C1_03140W_A, C1_03270W_A, C1_03990W_A, C1_05160C_A, C1_06390W_A, C1_06970C_A, C1_07980C_A, C1_09070W_A, C1_09780C_A, C1_10170W_A, C1_10190W_A, C1_10360C_A, C1_10580C_A,
C1_11020W_A, C1_11200W_A, C1_11300C_A, C1_11800C_A, C1_11910W_A, C1_12570C_A, C1_12630C_A, C1_12660W_A, C1_12830C_A, C1_13270W_A, ZMS1, C1_14250C_A, C1_14350W_A, C2_00740C_A, C2_00920W_A, C2_01760C_A, C2_03110W_A, C2_03550C_A, C2_04000C_A, C2_04730W_A, C2_04740C_A, C2_04750W_A, C2_05060C_A, C2_05380W_A, C2_05400W_A,
C2_05530C_A, SKY2, C2_06620W_A, C2_06650C_A, C2_06660W_A, C2_06710W_A, C2_06750C_A, C2_08170W_A, C2_08200W_A, C2_08260W_A, C2_08340C_A, C2_08580W_A, C2_08690C_A, C2_08700C_A, C2_08830W_A, C2_09980W_A, C3_00230C_A, C3_01220W_A, C3_02140C_A, PET111, C3_02790W_A, C3_05360C_A, C3_05430W_A, C3_05850W_A, C3_06290W_A,
C3_06550C_A, C3_06600C_A, C3_06950W_A, C3_07030C_A, C3_07070C_A, C4_01120C_A, C4_01130C_A, C4_01300W_A, TAP42, C4_01720C_A, C4_02330C_A, C4_02670W_A, C4_02740W_A, C4_03160C_A, C4_03460C_A, C4_03850W_A, C4_04110W_A, C4_05160C_A, C4_05400C_A, C4_05440C_A, C4_05890W_A, C4_06370C_A, C4_06470W_A, C4_06620C_A, C5_02640W_A,
C5_02980C_A, C5_03150W_A, C5_03740W_A, C5_04980W_A, C6_01360W_A, C6_01380C_A, C6_01450C_A, C6_01620W_A, C6_03370W_A, C6_03740W_A, PHO80, C6_04180W_A, C7_00770W_A, C7_00850W_A, MSC3, FMP28, C7_01700W_A, C7_02170C_A, C7_02220C_A, C7_02560W_A, C7_03230C_A, C7_03280C_A, C7_03310W_A, C7_03560W_A, C7_03730C_A,
C7_03760W_A, CAS1, CDR11, CDR4, CFL4, CRM1, CRZ2, CR_01090W_A, CR_02510W_A, CR_03250C_A, CR_03260W_A, CR_03730C_A, CR_04820W_A, CR_04830C_A, CR_04850C_A, CR_04860C_A, CR_06650C_A, ORC5, CR_07140C_A, CR_07500W_A, CR_07840C_A, CR_08880C_A, CR_09490W_A, CR_09500C_A, CR_09510C_A,
DSE1, ECM21, ECM22, FMP45, GPR1, GYP7, HAL9, HAP42, HGT19, HGT4, HSP21, HSP30, HSP31, HSP78, INN1, IPL1, ISA2, LYS144, LYS5, MDM34, MET18, MIF2, MNN1, MNN45, MOH1,
MRV2, MSS11, NBP2, PCL5, PEX11, PMC1, PPR1, PTP2, PXA1, RDN25, RGA2, RGS2, RGT1, RHD1, RIB4, RIM101, RPM2, RRD1, SAP9, SDS24, SEC5, SFT1, SNQ2, SNU114, SOD4,
SWE1, TAR1, TCO89, TEA1, THI4, TRX1, TRX2, UGA3, VPS24, VPS28, WAR1, YAK1, ZCF2, ZCF29

RNA-seq analysis - WT vs TF Deletion (indirect evidence; PMID 37737633). Strain SN250. Condition: Grown shaking overnight in liquid YPD at 30 °C, then back-diluted into fresh YPD, grown to mid-log phase RPMI (hyphal induction conditions) at 37°C for 4 h. Transcription factor gene deletion. Genes positively regulated (329):
ACC1, ACS2, ADE13, ADK1, AIP2, ALG5, ALS1, ALS3, ALS5, ATO1, ATO2, BEM2, BFR1, BIO2, C1_01510W_A, C1_02650W_A, C1_03490W_A, IFD1, C1_04030W_A, C1_05490C_A, C1_05740C_A, C1_05920W_A, C1_06250W_A, C1_07040C_A, NUO4,
C1_08080C_A, C1_08800W_A, C1_09020W_A, C1_09430W_A, C1_11430W_A, C1_11580W_A, C1_11730W_A, C1_12470W_A, C2_00400C_A, C2_00690W_A, C2_00840W_A, C2_01630W_A, C2_01690W_A, C2_03530W_A, C2_03950W_A, C2_04300C_A, CWR1, C2_05300C_A, ECS2, C2_05760C_A, C2_05860C_A, C2_05880W_A, C2_06560W_A, C2_06570C_A, C2_06630C_A,
C2_06920C_A, C2_07030C_A, C2_07540W_A, C2_07550W_A, C2_07720C_A, C2_08400C_A, IRF1, C2_08900W_A, C2_09290W_A, C2_09510C_A, C2_09610W_A, C2_10830W_A, C3_00170C_A, C3_00620C_A, C3_00640W_A, C3_01020W_A, C3_01610W_A, C3_02180C_A, C3_02190C_A, C3_02330C_A, C3_02720W_A, C3_03340C_A, C3_03440C_A, QCR6, C3_04120C_A,
C3_04350C_A, C3_05320W_A, C3_05990C_A, C3_06050C_A, C3_06140W_A, C3_06240C_A, C3_06270C_A, C3_06660C_A, C3_06700C_A, C3_07390C_A, C3_07420W_A, C3_07430W_A, EVP1, C4_00660W_A, C4_01340W_A, C4_01860C_A, C4_03400W_A, C4_04380C_A, C4_04390W_A, C4_04560C_A, C4_04820C_A, NUM11, C4_06840W_A, C5_00510W_A, C5_00820W_A,
C5_01050C_A, C5_01070C_A, C5_01960C_A, C5_02320C_A, C5_02330W_A, OPY1, C5_02410C_A, C5_03210C_A, C5_03410C_A, C5_03430W_A, C5_03510C_A, C5_03940C_A, C5_05200C_A, COR1, C6_00490W_A, C6_01980C_A, C6_02090C_A, CMI1, C6_02210W_A, C6_02280W_A, C6_02740W_A, C6_02880W_A, C6_03090W_A, C6_03310W_A, C6_03990C_A,
C6_04230W_A, C6_04400W_A, C7_00240W_A, C7_00430W_A, C7_00910C_A, KEX1, C7_01020C_A, C7_01380W_A, C7_01650W_A, C7_01990C_A, C7_02000C_A, C7_02280W_A, C7_02600C_A, C7_02610C_A, C7_03050W_A, C7_03150W_A, C7_03270W_A, C7_03480W_A, CAN2, CAS4, CBP1, CCP1, CCW14, CFL5, CHT2,
COX13, COX15, COX5, COX8, CR_01300W_A, CR_01440C_A, BIO4, FRK1, CR_05710C_A, CR_06270W_A, CR_06380C_A, CR_06500C_A, CR_06510W_A, CR_07220C_A, CR_07680C_A, CR_07740W_A, CR_10140W_A, CSP2, CYT1, DAO2, DAP1, DOG1, DUR1,2, ECE1, ECM331,
ERG1, ERG10, ERG13, ERG25, ERG3, ERG5, EXG2, FAD1, FAD2, FAD3, FAS1, FAS2, FAV2, FCY2, FEN12, FESUR1, FGR2, FGR23, FGR6-1, FGR6-10, FGR6-4, FLC3, FMP27, FRE30, GCV2,
GCY1, GDS1, GIN4, GIT1, GLT1, GPD1, GPD2, GPH1, GSC1, HEM13, HEM3, HGC1, HGT10, HGT20, HGT9, HIS1, HOM3, HSL1, HWP1, HYR1, IDP2, IHD1, INT1, IRA2, IRO1,
KAR4, KIP4, KRE1, LDG3, LEU2, LEU4, LSM6, LYS4, MAE1, MAL31, MCI4, MET16, MET3, MEU1, MIM1, MNN15, MRP20, NDH51, NUC2, PCK1, PDC11, PDC12, PDR17, PEL1, PGA10,
PGA11, PGA13, PGA23, PGA45, PGA53, PGA54, PGA61, PHO113, PHO13, PHO87, PHR1, PMI1, POL93, PRN1, PRN4, PTH2, PTK2, PTP3, QCR2, QCR9, QDR1, RAD32, RAS2, RBT1, RBT4,
RCE1, RCH1, RFG1, RFX2, RHO2, RHR2, RIP1, ROB1, RPL25, RPL30, RPS1, RPS17B, RPS22A, RPS27, RPS3, RPS30, RPS6A, RTA4, SAM4, SAP5, SAP6, SCS7, SDH12, SDH2, SFH5,
SFL2, SHE3, SKN1, SKP1, SMC5, SMF3, SMP3, SNO1, SOD3, SOD5, SPC3, SSR1, SSU1, SUN41, SUR2, THR1, TOM20, TOM6, UME6, VMA10, WOR1, WOR3, YFH1, YHB1, YHB4,
YHM1, YVC1, ZCF27, tR(UCU)4

RNA-seq analysis - WT vs TF Deletion (indirect evidence; PMID 37737633). Strain SN250. Condition: Grown shaking overnight in liquid YPD at 30 °C, then back-diluted into fresh YPD, grown to mid-log phase Spider medium (hyphal induction conditions) at 37°C for 4 h. Transcription factor gene deletion. Genes negatively regulated (432):
ACC1, ADA2, ADO1, AGP3, ALA1, ALS4, AMO1, AMO2, ARE2, ARX1, AVT7, BLM3, BMT4, C1_00540C_A, GEM1, C1_01750W_A, C1_01910W_A, C1_02000W_A, C1_02370C_A, C1_02730W_A, C1_02950W_A, C1_03490W_A, C1_03870C_A, C1_03920C_A, C1_04460C_A,
C1_04470C_A, C1_04510W_A, C1_04640W_A, REC8, C1_04800C_A, C1_04910C_A, C1_05100W_A, C1_05520W_A, C1_05630C_A, C1_06420C_A, C1_06430C_A, C1_06630W_A, C1_07220W_A, HNV1, C1_10170W_A, C1_10620W_A, C1_10850W_A, C1_11050W_A, C1_11260C_A, C1_11430W_A, C1_11510C_A, C1_12040W_A, C1_12350W_A, C1_12720C_A, RIB7,
C1_13010W_A, C1_13130C_A, C1_13250W_A, C1_14080W_A, C2_00700W_A, C2_01070W_A, C2_01920C_A, C2_02020W_A, C2_02330W_A, C2_02910W_A, C2_03420C_A, MNN42, C2_03700W_A, C2_04830W_A, C2_05640W_A, C2_05910W_A, C2_06120C_A, C2_06140C_A, CIS302, C2_06890C_A, C2_07010W_A, C2_07580W_A, C2_07760W_A, C2_08180C_A, C2_08580W_A,
C2_08660C_A, C2_09290W_A, C2_10300C_A, C3_00660W_A, C3_00830C_A, C3_00910W_A, C3_00990C_A, C3_01310W_A, C3_01540W_A, C3_02070C_A, C3_03070W_A, C3_03470W_A, C3_04190W_A, SNU13, C3_05010C_A, C3_05080W_A, C3_05090C_A, C3_05160C_A, C3_05380W_A, C3_06700C_A, C3_07140C_A, DRS2, C3_07540C_A, C3_07670W_A, C4_00190W_A,
C4_00290C_A, C4_01220C_A, C4_01280C_A, C4_01580C_A, C4_01600C_A, C4_01800W_A, C4_02080W_A, C4_02210W_A, C4_02260C_A, C4_02660W_A, C4_02720C_A, C4_03080W_A, C4_03230C_A, CPD2, C4_03680C_A, C4_04360W_A, C4_04860W_A, C4_05730W_A, C4_05870C_A, C4_05900C_A, C4_06210C_A, C4_06220C_A, C4_06360C_A, C4_06470W_A, C4_07000W_A,
C4_07040W_A, C5_00850C_A, C5_01260W_A, C5_01490C_A, C5_02620C_A, C5_03260C_A, C5_03410C_A, C5_03450W_A, C5_03880C_A, C5_04300C_A, C5_04420W_A, C5_04690C_A, C5_04920C_A, C5_05240C_A, C6_00940C_A, C6_01040C_A, C6_01300W_A, C6_01520W_A, C6_01620W_A, C6_01810W_A, C6_02380W_A, C6_02450W_A, C6_02490C_A, C6_03310W_A, C6_03360C_A,
C6_03380W_A, C6_03530C_A, C6_03960W_A, C6_04050W_A, C6_04190C_A, C7_01010W_A, C7_01030C_A, DOA10, C7_02920W_A, C7_03140W_A, C7_03310W_A, C7_03460W_A, C7_03680W_A, C7_03690W_A, C7_03860W_A, C7_04000W_A, C7_04060W_A, C7_04200C_A, CAM1, CAM1-1, CAN1, CAR1, CCN1, CDA2, CDC13,
CDC47, CDC6, CDR1, CDS1, CEF3, CEK1, CHK1, CHL4, CHR1, CHS4, CHT2, CHT4, CIC1, CLN3, CMP1, CRH12, CR_00280C_A, CR_00370W_A, CR_00380W_A, CR_00660W_A, CR_01020C_A, CR_01170W_A, CR_01380W_A, CR_01600C_A, CR_01630C_A,
ACU1, CR_02340W_A, CR_03200C_A, CR_03660C_A, CR_03670W_A, CR_03690W_A, CR_03940W_A, CR_04610C_A, CR_04760C_A, CR_04820W_A, CR_05200C_A, CR_06020W_A, CR_06100C_A, CR_06140W_A, CR_07080W_A, CR_07830C_A, CR_07850W_A, CR_08310C_A, CR_09310W_A, CR_09800C_A, CR_09830W_A, CR_09940W_A, CR_10380C_A, CWH8, CYM1,
CYS4, DAG7, DAL52, DAL7, DBP3, DBP7, DDC1, DIM1, DNA2, DPM2, DPP1, DUR1,2, DUR3, DUR35, EBP7, ECM17, ECM33, ECM331, ECM38, EFH1, EHT1, ENP2, ERB1, EST3, EXO1,
FAD2, FAD3, FAS1, FAS2, FCY2, FET31, FET33, FET99, FGR2, FGR6-1, FIG1, FLU1, FMA1, FMO1, FRE10, FRP5, FRP6, GAC2, GAP2, GAT1, GCR3, GDE1, GDH3, GDT1, GFA1,
GIN4, GIT1, GIT3, GSC1, GSP1, GUA1, HAS1, HCM1, HGT17, HMT1, HNM1, HNM4, HST6, IFA4, IFE1, IFH1, IME2, IMH3, JEN1, JEN2, KEX2, LCB2, LIP8, MCD1, MCM2,
MDN1, MET10, MET3, MET6, MNN1, MNN15, MNN45, MNT1, MRPL3, MRS2, MSI3, MSS116, MSU1, NAG4, NAM7, NCE103, NOC2, NOG1, NOG2, NOP14, NOP5, NPL4, NRM1, NUP, OAC1,
OPT2, OPT3, OPT7, ORM1, PAPALPHA, PCL1, PCL2, PDB1, PEA2, PES1, PET127, PEX1, PGA27, PGA45, PGA49, PGA6, PHA2, PHO112, PHO113, PHR2, PIM1, PLB4.5, PMT5, PNG2, POR1,
PRE2, PRE3, PRP3, PWP2, QDR3, RAD32, RAD7, RAM2, RBR2, RBT7, RHB1, RHD1, RHD2, RIM13, RNR1, RNR21, RNY11, RPA190, RPL17B, RPL8B, RPN1, RPN2, RPN3, RPN5, RPN8,
RPR2, RPS1, RPS17B, RPS7A, SAL6, SAP10, SAP3, SEC18, SEN1, SEO1, SFC1, SGE1, SLD5, SMC1, SPB4, SPF1, SPO1, SPO22, SPR28, SPT23, SSH1, SSK1, SSR1, STE23, STE24,
STE3, STP1, SUB2, SUL2, TES1, TIF, TNA1, TRM2, TRY6, TUB2, UBC15, UME7, URA2, URA7, UTP13, UTP15, UTP20, UTP22, UTP8, VAS1, VPH2, VRG4, WOR2, XUT1, YOX1,
YUH2, YWP1, ZCF15, ZCF22, ZCF39, ZNC1, ZPR1
